Drug: Grazoprevir (USAN/INN)
KEGG drug D11565
Also called: Grazoprevir anhydrous

Properties
  Formula: C38H50N6O9S
  Exact mass: 766.3360
  Mol weight: 766.90

Efficacy
  Antiviral, Protease inhibitor

Targets
  HCV NS3/4A protease

Pathways of the targets
  Viral genome structure (ko03230)
  Viral replication (ko03240)
  Hepatitis C (ko05160)

Metabolism
  Enzyme: CYP3A
  Transporter: ABCB1, SLCO1B1

Interactions
  CYP inhibition: CYP3A
  Transporter inhibition: ABCG2

Class
  Antiviral
  DG03198  Anti-HCV agent
  DG02001  HCV NS3/4A protease inhibitor
  Metabolizing enzyme substrate
  DG01633  CYP3A/CYP3A4 substrate
  Metabolizing enzyme inhibitor
  DG02852  CYP3A/CYP3A4 inhibitor
  Transporter substrate
  DG01665  ABCB1 substrate
  DG02856  SLCO1B1 substrate
  Transporter inhibitor
  DG02862  ABCG2 inhibitor

Classification
  Anatomical Therapeutic Chemical (ATC) classification > J ANTIINFECTIVES FOR SYSTEMIC USE > J05 ANTIVIRALS FOR SYSTEMIC USE > J05A DIRECT ACTING ANTIVIRALS > J05AP Antivirals for treatment of HCV infections > J05AP11 Grazoprevir
  Drug groups > Antiviral > DG03198  Anti-HCV agent > DG02001  HCV NS3/4A protease inhibitor > DG03051  Grazoprevir
  Drug groups > Metabolizing enzyme substrate > DG01633  CYP3A/CYP3A4 substrate > DG03051  Grazoprevir
  Drug groups > Metabolizing enzyme inhibitor > DG02852  CYP3A/CYP3A4 inhibitor > DG03051  Grazoprevir
  Drug groups > Transporter substrate > DG01665  ABCB1 substrate > DG03051  Grazoprevir
  Drug groups > Transporter substrate > DG02856  SLCO1B1 substrate > DG03051  Grazoprevir
  Drug groups > Transporter inhibitor > DG02862  ABCG2 inhibitor > DG03051  Grazoprevir
  Antimicrobials > Antivirals > Polyprotein cleavage inhibitor > HCV NS3/4A inhibitor
  Drug metabolizing enzymes and transporters [br08309.html] > Drug metabolizing enzymes
  Drug metabolizing enzymes and transporters [br08309.html] > Drug transporters

Comment
  ATC code: J05AP11
  Chemical structure group: DG03051
  Product (mixture): D10778<US>

Cross-references
  CAS: 1350514-68-9
  PubChem: 497620293
  PDB-CCD: SUE[PDBj]
